The PacL1 Chaparone Protein (PacL1) Family (TC 8.A.201)

Transporter Classification Database family. Class 8: Accessory Factors Involved in Transport; subclass 8.A: Auxiliary transport proteins.

The PacL1 Chaparone Protein (PacL1) Family Heavy metal cation-transporting P-type ATPase, CtpC; MtaA; Rv3270; FUPA32.2 (718 aas with at least 8 TMSs in a 4 + 2 + 2 TMS arrangement). However, there may be additional TMSs. It mediates resistance to zinc poisoning. Boudehen et al. 2022 showed that zinc resistance also depends on a chaperone-like protein, PacL1 (Rv3269). PacL1 contains an N-terminal TMS, a cytoplasmic region with glutamine/alanine repeats and a C-terminal metal-binding motif (MBM). PacL1 binds Zn2+, but the MBM is required only at high zinc concentrations. PacL1 co-localizes with CtpC, a heavy metal cation-transporting P-type ATPase, in dynamic foci in the mycobacterial plasma membrane, and the two proteins form high molecular weight complexes. Foci formation does not require flotillin or the PacL1 MBM. However, deletion of the PacL1 Glu/Ala repeats leads to loss of CtpC and sensitivity to zinc. Genes pacL1 and ctpC appear to be in the same operon, and homologous gene pairs are found in the genomes of other bacteria. PacL1 colocalizes and functions redundantly with other PacL orthologs in M. tuberculosis. Thus, PacL proteins may act as scaffolds that assemble P-ATPase-containing metal efflux platforms, mediating bacterial resistance to metal poisoning (Boudehen et al. 2022).